DIACYLGLYCEROL-PYROPHOSPHATE (cpd26856) in ModelSEED biochemistry

formula C5H6O11P2R2, charge -2; SMILES *C(=O)OC[C@H](COP(=O)([O-])OP(=O)([O-])O)OC(*)=O

Synonyms: 1,2-diacyl-sn-glycerol 3-pyrophosphate(3-); DAG pyrophosphate; DGPP; a 1,2-diacyl-sn-glycerol 3-diphosphate; a 1,2-diacylglycerol 3-diphosphate; a diacylglycerol 3-diphosphate; a diacylglycerol pyrophosphate

MetaCyc DIACYLGLYCEROL-PYROPHOSPHATE; ChEBI 59996

Formed in:
- H2O + N-Acylphosphatidylethanolamines <=> DIACYLGLYCEROL-PYROPHOSPHATE + N-Acylethanolamines (rxn22399, EC 3.1.4.54)
- ATP + H+ + L-PHOSPHATIDATE <=> ADP + DIACYLGLYCEROL-PYROPHOSPHATE (rxn23596, EC 2.7.4.-)
Consumed in:
- H2O + DIACYLGLYCEROL-PYROPHOSPHATE <=> Phosphate + 2 H+ + L-PHOSPHATIDATE (rxn21600, EC 3.1.3.81)
- H2O + DIACYLGLYCEROL-PYROPHOSPHATE <=> Phosphate + 2 H+ + a 1,2-diacyl-sn-glycero-3-phosphate (rxn49794)